# [methyl coenzyme M reductase]-L-arginine C-5-methyltransferase
KEGG ortholog K25222
Symbol: mmp10
EC: 2.1.1.379

[Functional classification]
  KEGG Orthology (KO) > Not Included in Pathway or Brite > Unclassified: metabolism > Enzymes with EC numbers
  Enzymes > 2. Transferases > 2.1  Transferring one-carbon groups > 2.1.1  Methyltransferases > 2.1.1.379  [methyl coenzyme M reductase]-L-arginine C-5-methyltransferase

[Cross-references]
  COG: COG1625

[References]
  Radle MI et al. Methanogenesis marker protein 10 (Mmp10) from Methanosarcina acetivorans is a radical S-adenosylmethionine methylase that unexpectedly requires cobalamin. J Biol Chem 294:11712-11725 (2019) PMID:31113866
